Organism: Homo sapiens

Receptors in cell-cell communication lists:
PTGIR (Prostacyclin receptor): listed by OmniPath ligrecextra, Pavlicev 2017; PMID 34949672, 21508345
PTGDR (Prostaglandin D2 receptor): listed by Pavlicev 2017
PTGDR2 (Prostaglandin D2 receptor 2): listed by Pavlicev 2017
PTGER1 (Prostaglandin E2 receptor EP1 subtype): listed by Pavlicev 2017
PTGER2 (Prostaglandin E2 receptor EP2 subtype): listed by Pavlicev 2017
PTGER3 (Prostaglandin E2 receptor EP3 subtype): listed by Pavlicev 2017
PTGER4 (Prostaglandin E2 receptor EP4 subtype): listed by Pavlicev 2017
PTGFR (Prostaglandin F2-alpha receptor): listed by Pavlicev 2017
TBXA2R (Thromboxane A2 receptor): listed by Pavlicev 2017

Ligand: PTGIS
Protein name: Prostacyclin synthase